A KEGG ortholog group

Name of this ortholog: Demerecviridae HNH endonuclease
KEGG ortholog K27380
